Curated chemical-gene interactions, Comparative Toxicogenomics Database (part 5 of 14)
Organism: Homo sapiens

- the compound promotes the reaction [ARNT protein binds to TFF1 promoter] (PMID 22071320, 22235307, 24299737)
- the compound promotes the reaction [ARNT protein binds to TIPARP promoter] (PMID 29274782)
- the compound promotes the reaction [ARNT protein binds to TSKU promoter] (PMID 22071320)
- the compound promotes the reaction [ARNT protein binds to UGT1A1 promoter] (PMID 16399344)
- the compound promotes the reaction [ARNT protein results in decreased expression of G6PC1 mRNA] (PMID 31520823)
- the compound promotes the reaction [ARNT protein results in decreased expression of SLC2A2 mRNA] (PMID 31520823)
- the compound promotes the reaction [Estradiol promotes the reaction [ARNT protein binds to CYP1B1 promoter]] (PMID 24299737)
- the compound promotes the reaction [Estradiol promotes the reaction [ARNT protein binds to TFF1 promoter]] (PMID 24299737)
- ARNT2 protein inhibits the reaction [the compound results in increased expression of CYP1A1 protein] (PMID 18096572)
- [the compound co-treated with 2-methyl-2H-pyrazole-3-carboxylic acid (2-methyl-4-o-tolylazophenyl)amide] results in decreased expression of ARRDC2 mRNA (PMID 29704546)
- [the compound co-treated with 2-methyl-2H-pyrazole-3-carboxylic acid (2-methyl-4-o-tolylazophenyl)amide] results in decreased expression of ARRDC3 mRNA (PMID 29704546)
- [Endosulfan co-treated with the compound] results in increased expression of ARSI mRNA (PMID 26159488)
- [the compound co-treated with Cycloheximide] results in increased expression of ASB1 mRNA (PMID 19684285)
- [Estradiol co-treated with the compound] results in decreased expression of ASCL1 mRNA (PMID 19619570)
- [Estradiol co-treated with the compound] results in decreased expression of ASPH mRNA (PMID 19619570)
- [the compound co-treated with 2-methyl-2H-pyrazole-3-carboxylic acid (2-methyl-4-o-tolylazophenyl)amide] results in decreased expression of ASPHD1 mRNA (PMID 29704546)
- 2-(2-amino-3-methoxyphenyl)-4H-1-benzopyran-4-one inhibits the reaction [the compound results in increased phosphorylation of ATF2 protein] (PMID 24469321)
- pyrazolanthrone inhibits the reaction [the compound results in increased phosphorylation of ATF2 protein] (PMID 24469321)
- SB 203580 inhibits the reaction [the compound results in increased phosphorylation of ATF2 protein] (PMID 24469321)
- the compound promotes the reaction [ATF2 protein binds to MMP1 promoter] (PMID 24469321)
- the compound results in increased phosphorylation of and affects the localization of ATF2 protein (PMID 24469321)
- [the compound co-treated with 2-methyl-2H-pyrazole-3-carboxylic acid (2-methyl-4-o-tolylazophenyl)amide] results in increased expression of ATF3 mRNA (PMID 29704546)
- [the compound co-treated with 2-methyl-2H-pyrazole-3-carboxylic acid (2-methyl-4-o-tolylazophenyl)amide] results in increased expression of ATF4 mRNA (PMID 29704546)
- [Estradiol co-treated with the compound] results in increased expression of ATP2A3 mRNA (PMID 19619570)
- the compound inhibits the reaction [Estradiol results in increased expression of ATP5F1A mRNA] (PMID 11179685)
- [Estradiol co-treated with the compound] results in increased expression of ATP8A1 mRNA (PMID 19619570)
- [Estradiol co-treated with the compound] results in decreased expression of ATRNL1 mRNA (PMID 19619570)
- [Estradiol co-treated with the compound] results in increased expression of ATXN1 mRNA (PMID 19619570)
- [the compound co-treated with 2-methyl-2H-pyrazole-3-carboxylic acid (2-methyl-4-o-tolylazophenyl)amide] results in increased expression of ATXN2L mRNA (PMID 29704546)
- Cycloheximide inhibits the reaction [the compound results in decreased expression of AVPR1A mRNA] (PMID 11007951)
- [the compound co-treated with 2-methyl-2H-pyrazole-3-carboxylic acid (2-methyl-4-o-tolylazophenyl)amide] results in decreased expression of BAD mRNA (PMID 29704546)
- [Estradiol co-treated with the compound] results in increased expression of BAMBI mRNA (PMID 19619570)
- fostriecin inhibits the reaction [the compound inhibits the reaction [Benzo(a)pyrene results in increased expression of BBC3 protein]] (PMID 24954032)
- Okadaic Acid inhibits the reaction [the compound inhibits the reaction [Benzo(a)pyrene results in increased expression of BBC3 protein]] (PMID 24954032)
- the compound inhibits the reaction [Benzo(a)pyrene results in increased expression of BBC3 protein] (PMID 24954032)
- the compound inhibits the reaction [dibenzo(a,l)pyrene affects the expression of BBC3 protein] (PMID 24954032)
- [the compound co-treated with 2-methyl-2H-pyrazole-3-carboxylic acid (2-methyl-4-o-tolylazophenyl)amide] results in increased expression of BBIP1 mRNA (PMID 29704546)
- Cycloheximide inhibits the reaction [the compound results in decreased expression of BBOX1 mRNA] (PMID 11007951)
- [Endosulfan co-treated with the compound] results in decreased expression of BBOX1 mRNA (PMID 26159488)
- [the compound co-treated with 2-methyl-2H-pyrazole-3-carboxylic acid (2-methyl-4-o-tolylazophenyl)amide] results in increased expression of BBS7 mRNA (PMID 29704546)
- [Estradiol co-treated with the compound] results in increased expression of BCAM mRNA (PMID 19619570)
- [the compound co-treated with 2-methyl-2H-pyrazole-3-carboxylic acid (2-methyl-4-o-tolylazophenyl)amide] results in decreased expression of BCAS1 mRNA (PMID 29704546)
- [the compound co-treated with Cycloheximide] results in increased expression of BCL2L14 mRNA (PMID 19684285)
- 2-chlorodibenzo-4-dioxin inhibits the reaction [the compound results in increased expression of BCL6 protein] (PMID 25543051)
- the compound promotes the reaction [BCL6 protein binds to CD80 enhancer] (PMID 25543051)
- the compound results in increased expression of and results in increased activity of BCL6 protein (PMID 25543051)
- [the compound results in increased expression of BCL6 protein] which results in decreased expression of CD69 protein (PMID 25543051)
- [the compound results in increased expression of BCL6 protein] which results in decreased expression of CD80 protein (PMID 25543051)
- Cycloheximide inhibits the reaction [the compound results in decreased expression of BDH1 mRNA] (PMID 11007951)
- [Endosulfan co-treated with the compound] results in decreased expression of BDH1 mRNA (PMID 26159488)
- [Estradiol co-treated with the compound] results in decreased expression of BDKRB2 mRNA (PMID 19619570)
- [the compound co-treated with 2-methyl-2H-pyrazole-3-carboxylic acid (2-methyl-4-o-tolylazophenyl)amide] results in increased expression of BDP1 mRNA (PMID 29704546)
- [Estradiol co-treated with the compound] results in decreased expression of BFSP2 mRNA (PMID 19619570)
- [Estradiol co-treated with the compound] results in increased expression of BIK mRNA (PMID 19619570)
- [Estradiol co-treated with the compound] results in increased expression of BLNK mRNA (PMID 19619570)
- [Estradiol co-treated with the compound] results in decreased expression of BMERB1 mRNA (PMID 19619570)
- WWTR1 affects the reaction [the compound results in increased expression of BMF mRNA] (PMID 31536130)
- YAP1 affects the reaction [the compound results in increased expression of BMF mRNA] (PMID 31536130)
- BMP2 protein affects the reaction [the compound affects the expression of CYP1A1 mRNA] (PMID 31887333)
- BMP2 protein affects the reaction [the compound affects the expression of CYP1B1 mRNA] (PMID 31887333)
- [Triiodothyronine co-treated with the compound] results in decreased expression of BMP2 mRNA (PMID 14761676)
- the compound promotes the reaction [Triiodothyronine results in decreased expression of BMP6 mRNA] (PMID 14761676)
- [Estradiol co-treated with the compound] results in decreased expression of BMP7 mRNA (PMID 19619570)
- [the compound co-treated with 2-methyl-2H-pyrazole-3-carboxylic acid (2-methyl-4-o-tolylazophenyl)amide] results in increased expression of BMPR2 mRNA (PMID 29704546)
- 2-methyl-2H-pyrazole-3-carboxylic acid (2-methyl-4-o-tolylazophenyl)amide inhibits the reaction [the compound results in decreased expression of BPGM mRNA] (PMID 23152189)
- alpha-naphthoflavone inhibits the reaction [the compound results in decreased expression of BPGM mRNA] (PMID 23152189)
- [Estradiol co-treated with the compound] results in increased expression of BPIFA1 mRNA (PMID 19619570)
- BRCA1 protein promotes the reaction [the compound results in increased expression of CYP1A1 mRNA] (PMID 16567799)
- BRCA1 protein promotes the reaction [the compound results in increased expression of CYP1B1 mRNA] (PMID 16567799)
- [Estradiol co-treated with the compound] promotes the reaction [DNMT1 protein binds to BRCA1 promoter] (PMID 20631324)
- [Estradiol co-treated with the compound] promotes the reaction [MBD2 protein binds to BRCA1 promoter] (PMID 20631324)
- Resveratrol inhibits the reaction [[Estradiol co-treated with the compound] promotes the reaction [DNMT1 protein binds to BRCA1 promoter]] (PMID 20631324)
- Resveratrol inhibits the reaction [[Estradiol co-treated with the compound] promotes the reaction [MBD2 protein binds to BRCA1 promoter]] (PMID 20631324)
- Resveratrol inhibits the reaction [the compound promotes the reaction [DNMT1 protein binds to BRCA1 promoter]] (PMID 22197621)
- Resveratrol inhibits the reaction [the compound promotes the reaction [DNMT3A protein binds to BRCA1 promoter]] (PMID 22197621)
- Resveratrol inhibits the reaction [the compound promotes the reaction [DNMT3B protein binds to BRCA1 promoter]] (PMID 22197621)
- Resveratrol inhibits the reaction [the compound promotes the reaction [MBD2 protein binds to BRCA1 promoter]] (PMID 22197621)
- Resveratrol inhibits the reaction [the compound results in decreased expression of BRCA1 mRNA] (PMID 22197621)
- Resveratrol inhibits the reaction [the compound results in decreased expression of BRCA1 protein] (PMID 20631324, 22197621)
- Resveratrol inhibits the reaction [the compound results in increased methylation of BRCA1 promoter] (PMID 22197621)
- [the compound co-treated with Estradiol] promotes the reaction [HDAC1 protein binds to BRCA1 promoter] (PMID 16489025)
- the compound inhibits the reaction [DNMT1 protein binds to BRCA1 promoter] (PMID 20631324)
- the compound inhibits the reaction [Estradiol promotes the reaction [EP300 protein binds to BRCA1 promoter]] (PMID 16489025)
- the compound inhibits the reaction [Estradiol promotes the reaction [NCOA1 protein binds to BRCA1 promoter]] (PMID 16489025)
- the compound inhibits the reaction [Estradiol results in increased expression of BRCA1 mRNA] (PMID 12473173, 16489025, 20631324)
- the compound inhibits the reaction [Estradiol results in increased expression of BRCA1 protein] (PMID 20631324, 22197621)
- the compound inhibits the reaction [MBD2 protein binds to BRCA1 promoter] (PMID 20631324)
- the compound promotes the reaction [BRCA1 protein binds to CYP1A1 promoter] (PMID 16567799)
- the compound promotes the reaction [BRCA1 protein binds to CYP1B1 promoter] (PMID 16567799)
- the compound promotes the reaction [DNMT1 protein binds to BRCA1 promoter] (PMID 22197621)
- the compound promotes the reaction [DNMT3A protein binds to BRCA1 promoter] (PMID 22197621)
- the compound promotes the reaction [DNMT3B protein binds to BRCA1 promoter] (PMID 22197621)
- the compound promotes the reaction [HDAC1 protein binds to BRCA1 promoter] (PMID 16489025)
- the compound promotes the reaction [MBD2 protein binds to BRCA1 promoter] (PMID 22197621)
- the compound inhibits the reaction [Estradiol results in increased expression of BRD2 mRNA] (PMID 11179685)
- [Estradiol co-treated with the compound] results in decreased expression of BRINP2 mRNA (PMID 19619570)
- [Estradiol co-treated with the compound] results in increased expression of BST2 mRNA (PMID 19619570)
- [the compound co-treated with 2-methyl-2H-pyrazole-3-carboxylic acid (2-methyl-4-o-tolylazophenyl)amide] results in increased expression of BTG3 mRNA (PMID 29704546)
- [the compound co-treated with 2-methyl-2H-pyrazole-3-carboxylic acid (2-methyl-4-o-tolylazophenyl)amide] results in decreased expression of C16ORF92 mRNA (PMID 29704546)
- [Estradiol co-treated with the compound] results in decreased expression of C1R mRNA (PMID 19619570)
- [Estradiol co-treated with the compound] results in increased expression of C1S mRNA (PMID 19619570)
- [the compound co-treated with 2-methyl-2H-pyrazole-3-carboxylic acid (2-methyl-4-o-tolylazophenyl)amide] results in increased expression of C2ORF15 mRNA (PMID 29704546)
- [Estradiol co-treated with the compound] results in increased expression of C3 mRNA (PMID 19619570)
- [the compound co-treated with 2-methyl-2H-pyrazole-3-carboxylic acid (2-methyl-4-o-tolylazophenyl)amide] results in increased expression of C9ORF85 mRNA (PMID 29704546)
- [Estradiol co-treated with the compound] results in decreased expression of CA11 mRNA (PMID 19619570)
- [Endosulfan co-treated with the compound] results in increased expression of CA12 mRNA (PMID 26159488)
- [Estradiol co-treated with the compound] results in decreased expression of CA12 mRNA (PMID 19619570)
- the compound promotes the reaction [ESR1 protein binds to CA12 gene] (PMID 19574409)
- [Estradiol co-treated with the compound] results in decreased expression of CA2 mRNA (PMID 19619570)
- the compound inhibits the reaction [Oxygen deficiency results in increased expression of CA9 mRNA] (PMID 19154183)
- the compound inhibits the reaction [Oxygen deficiency results in increased expression of CA9 protein] (PMID 19154183)
- [Estradiol co-treated with the compound] results in increased expression of CACNA1D mRNA (PMID 19619570)
- [Estradiol co-treated with the compound] results in decreased expression of CACNG4 mRNA (PMID 19619570)
- Estradiol inhibits the reaction [the compound promotes the reaction [ESR1 protein binds to CAD promoter]] (PMID 16675542)
- the compound inhibits the reaction [Estradiol results in increased expression of CAD mRNA] (PMID 16675542)
- the compound promotes the reaction [ESR1 protein binds to CAD promoter] (PMID 16675542)
- [Estradiol co-treated with the compound] results in decreased expression of CADPS2 mRNA (PMID 19619570)
- Cycloheximide inhibits the reaction [the compound results in decreased expression of CALB1 mRNA] (PMID 11007951)
- [Estradiol co-treated with the compound] results in decreased expression of CALCR mRNA (PMID 19619570)
- the compound promotes the reaction [Estradiol results in decreased expression of CALM2 mRNA] (PMID 11179685)
- [Endosulfan co-treated with the compound] results in decreased expression of CALML4 mRNA (PMID 26159488)
- Cycloheximide inhibits the reaction [the compound results in increased expression of CAMLG mRNA] (PMID 11007951)
- [Estradiol co-treated with the compound] results in decreased expression of CAMTA2 mRNA (PMID 19619570)
- [Triiodothyronine co-treated with the compound] results in increased expression of CAPNS1 mRNA (PMID 14761676)
- [the compound co-treated with 2-methyl-2H-pyrazole-3-carboxylic acid (2-methyl-4-o-tolylazophenyl)amide] results in increased expression of CARD11 mRNA (PMID 29704546)
- Cycloheximide inhibits the reaction [the compound results in increased expression of CASP1 mRNA] (PMID 11007951)
- fostriecin inhibits the reaction [the compound inhibits the reaction [Benzo(a)pyrene results in increased cleavage of CASP3 protein]] (PMID 24954032)
- Okadaic Acid inhibits the reaction [the compound inhibits the reaction [Benzo(a)pyrene results in increased cleavage of CASP3 protein]] (PMID 24954032)
- the compound affects the reaction [dibenzo(a,l)pyrene results in increased cleavage of CASP3 protein] (PMID 24954032)
- the compound inhibits the reaction [Benzo(a)pyrene results in increased cleavage of CASP3 protein] (PMID 24954032)
- the compound inhibits the reaction [Etoposide results in increased activity of CASP3 protein] (PMID 20299546)
- Cycloheximide inhibits the reaction [the compound results in increased expression of CASP4 mRNA] (PMID 11007951)
- the compound inhibits the reaction [Etoposide results in increased activity of CASP7 protein] (PMID 20299546)
- CAT protein inhibits the reaction [the compound results in increased abundance of Reactive Oxygen Species] (PMID 23152189)
- [Estradiol co-treated with the compound] results in decreased expression of CAV1 mRNA (PMID 19619570)
- [Estradiol co-treated with the compound] results in decreased expression of CAV2 mRNA (PMID 19619570)
- [the compound co-treated with 2-methyl-2H-pyrazole-3-carboxylic acid (2-methyl-4-o-tolylazophenyl)amide] results in decreased expression of CAVIN3 mRNA (PMID 29704546)
- [the compound co-treated with Cycloheximide] results in increased expression of CBX1 mRNA (PMID 19684285)
- [Endosulfan co-treated with the compound] results in decreased expression of CCIN mRNA (PMID 26159488)
- 3'-methoxy-4'-nitroflavone inhibits the reaction [the compound results in increased expression of CCL1 mRNA] (PMID 16679317, 27783115)
- KN 93 inhibits the reaction [the compound results in increased expression of CCL1 mRNA] (PMID 18089838)
- the compound promotes the reaction [Lipopolysaccharides results in increased expression of CCL1 mRNA] (PMID 27783115)
- 3'-methoxy-4'-nitroflavone inhibits the reaction [the compound results in increased expression of CCL2 mRNA] (PMID 21441140)
- alpha-naphthoflavone inhibits the reaction [the compound results in increased expression of CCL2 mRNA] (PMID 22262711)
- the compound promotes the reaction [Dimethyl Sulfoxide results in increased secretion of CCL2 protein] (PMID 26860701)
- [Endosulfan co-treated with the compound] results in increased expression of CCL20 mRNA (PMID 26159488)
- the compound inhibits the reaction [Lipopolysaccharides results in increased expression of CCL4 mRNA] (PMID 27783115)
- the compound inhibits the reaction [Poly I-C results in increased expression of CCL4 mRNA] (PMID 27783115)
- the compound promotes the reaction [Triiodothyronine results in increased expression of CCL5 mRNA] (PMID 14761676)
- [the compound co-treated with 2-methyl-2H-pyrazole-3-carboxylic acid (2-methyl-4-o-tolylazophenyl)amide] results in increased expression of CCN1 mRNA (PMID 29704546)
- [the compound co-treated with Cycloheximide] results in decreased expression of CCN2 mRNA (PMID 19684285)
- [Estradiol co-treated with the compound] results in decreased expression of CCN5 mRNA (PMID 19619570)
- 2-(4-morpholinyl)-8-phenyl-4H-1-benzopyran-4-one inhibits the reaction [the compound results in increased expression of CCND1 protein] (PMID 27312872)
- Estradiol promotes the reaction [the compound promotes the reaction [CDKN1A protein binds to CCND1 protein]] (PMID 9705214)
- the compound inhibits the reaction [Estradiol results in increased expression of CCND1 protein] (PMID 9705214)
- the compound promotes the reaction [CDKN1A protein binds to CCND1 protein] (PMID 9705214)
- [Endosulfan co-treated with the compound] results in increased expression of CCNE2 mRNA (PMID 26159488)
- 2-methyl-2H-pyrazole-3-carboxylic acid (2-methyl-4-o-tolylazophenyl)amide inhibits the reaction [the compound results in increased expression of CCNG2 mRNA] (PMID 22596188)
- ESR1 protein inhibits the reaction [the compound results in increased expression of CCNG2 mRNA] (PMID 19574409)
- [Estradiol co-treated with the compound] results in increased expression of CCNG2 mRNA (PMID 19619570)
- FOXA1 protein affects the reaction [the compound inhibits the reaction [[Estradiol binds to ESR1 protein] which results in decreased expression of CCNG2 mRNA]] (PMID 22596188)
- FOXA1 protein affects the reaction [the compound promotes the reaction [NCOA3 protein binds to CCNG2 promoter]] (PMID 22596188)
- FOXA1 protein affects the reaction [the compound results in increased expression of CCNG2 mRNA] (PMID 22596188)
- the compound inhibits the reaction [[Estradiol binds to ESR1 protein] which results in decreased expression of CCNG2 mRNA] (PMID 22596188)
- the compound inhibits the reaction [Estradiol inhibits the reaction [NCOA3 protein binds to CCNG2 promoter]] (PMID 22596188)
- the compound promotes the reaction [ESR1 protein binds to CCNG2 gene] (PMID 19574409)
- the compound promotes the reaction [FOXA1 protein binds to CCNG2 enhancer] (PMID 22596188)
- the compound promotes the reaction [FOXA1 protein binds to CCNG2 promoter] (PMID 22596188)
- the compound promotes the reaction [NCOA3 protein binds to CCNG2 promoter] (PMID 22596188)
- [Lipopolysaccharides co-treated with the compound] affects the expression of CCR7 protein (PMID 27783115)
- [the compound co-treated with Cycloheximide] results in decreased expression of CCT5 mRNA (PMID 19684285)
- [the compound co-treated with 2-methyl-2H-pyrazole-3-carboxylic acid (2-methyl-4-o-tolylazophenyl)amide] results in increased expression of CCT8P1 mRNA (PMID 29704546)
- [the compound co-treated with 2-methyl-2H-pyrazole-3-carboxylic acid (2-methyl-4-o-tolylazophenyl)amide] results in decreased expression of CD14 mRNA (PMID 29704546)
- Acetylcysteine inhibits the reaction [the compound results in increased expression of CD36 protein] (PMID 36534932)
- benzyloxycarbonylleucyl-leucyl-leucine aldehyde inhibits the reaction [the compound results in increased expression of CD36 protein] (PMID 36534932)
- dorsomorphin inhibits the reaction [the compound results in increased expression of CD36 protein] (PMID 36534932)
- [Estradiol co-treated with the compound] results in increased expression of CD36 mRNA (PMID 19619570)
- the compound results in decreased ubiquitination of and results in increased expression of CD36 protein (PMID 36534932)
- Cycloheximide inhibits the reaction [the compound results in decreased expression of CD3E mRNA] (PMID 11007951)
- 2-methyl-2H-pyrazole-3-carboxylic acid (2-methyl-4-o-tolylazophenyl)amide inhibits the reaction [the compound inhibits the reaction [[CD40LG protein co-treated with IL4 protein] results in increased expression of IGHE mRNA]] (PMID 38526216)
- 2-methyl-2H-pyrazole-3-carboxylic acid (2-methyl-4-o-tolylazophenyl)amide inhibits the reaction [the compound inhibits the reaction [[CD40LG protein co-treated with IL4 protein] results in increased expression of IGHG2 mRNA]] (PMID 38526216)
- 2-methyl-2H-pyrazole-3-carboxylic acid (2-methyl-4-o-tolylazophenyl)amide inhibits the reaction [the compound inhibits the reaction [[CD40LG protein co-treated with IL4 protein] results in increased expression of IGHG3 mRNA]] (PMID 38526216)
- 2-methyl-2H-pyrazole-3-carboxylic acid (2-methyl-4-o-tolylazophenyl)amide inhibits the reaction [the compound inhibits the reaction [[CD40LG protein co-treated with IL4 protein] results in increased expression of IGHG4 mRNA]] (PMID 38526216)
- the compound inhibits the reaction [[CD40LG protein co-treated with IL2 protein co-treated with IL6 protein co-treated with IL10 protein] affects the activity of MAPK1 protein] (PMID 21807014)
- the compound inhibits the reaction [[CD40LG protein co-treated with IL2 protein co-treated with IL6 protein co-treated with IL10 protein] affects the activity of MAPK3 protein] (PMID 21807014)
- the compound inhibits the reaction [[CD40LG protein co-treated with IL4 protein] results in increased expression of IGHE mRNA] (PMID 38526216)
- the compound inhibits the reaction [[CD40LG protein co-treated with IL4 protein] results in increased expression of IGHG2 mRNA] (PMID 38526216)
- the compound inhibits the reaction [[CD40LG protein co-treated with IL4 protein] results in increased expression of IGHG3 mRNA] (PMID 38526216)
- the compound inhibits the reaction [[CD40LG protein co-treated with IL4 protein] results in increased expression of IGHG4 mRNA] (PMID 38526216)
- the compound inhibits the reaction [CD40LG protein results in increased expression of CD69 protein] (PMID 21807014)
- the compound inhibits the reaction [CD40LG protein results in increased expression of CD80 protein] (PMID 21807014)
- the compound inhibits the reaction [CD40LG protein results in increased expression of CD86 protein] (PMID 21807014)
- the compound promotes the reaction [CD40LG protein results in increased expression of CD69 protein] (PMID 21807014)
- the compound promotes the reaction [CD40LG protein results in increased expression of CD86 protein] (PMID 21807014)
- [Estradiol co-treated with the compound] results in decreased expression of CD44 mRNA (PMID 19619570)
- Cycloheximide inhibits the reaction [the compound results in decreased expression of CD47 mRNA] (PMID 11007951)
- the compound inhibits the reaction [IL1B protein results in increased expression of CD55 mRNA] (PMID 22553215)
- Cycloheximide inhibits the reaction [the compound results in increased expression of CD63 mRNA] (PMID 11007951)
- Estradiol promotes the reaction [the compound results in decreased expression of CD82 protein] (PMID 21685244)
- [Lipopolysaccharides co-treated with the compound] results in decreased expression of CD86 protein (PMID 27783115)
- [the compound co-treated with Cycloheximide] results in increased expression of CD8A mRNA (PMID 19684285)
- [Endosulfan co-treated with the compound] results in decreased expression of CDC20B mRNA (PMID 26159488)
- alpha-naphthoflavone inhibits the reaction [the compound results in increased phosphorylation of CDC25C protein] (PMID 22266097)
- Mifepristone inhibits the reaction [the compound results in increased phosphorylation of CDC25C protein] (PMID 22266097)
- PGR protein promotes the reaction [the compound results in increased phosphorylation of CDC25C protein] (PMID 22266097)
- geldanamycin inhibits the reaction [the compound affects the localization of CDC37 protein] (PMID 17223712)
- the compound promotes the reaction [CDC37 protein binds to SRC protein] (PMID 17223712)
- [the compound co-treated with Cycloheximide] affects the expression of CDC42SE2 mRNA (PMID 19684285)
- [Triiodothyronine co-treated with the compound] results in decreased expression of CDC45 mRNA (PMID 14761676)
- [Endosulfan co-treated with the compound] results in increased expression of CDC6 mRNA (PMID 26159488)
- [the compound co-treated with Cycloheximide] results in increased expression of CDCA5 mRNA (PMID 19684285)
- [Endosulfan co-treated with the compound] results in increased expression of CDCA7 mRNA (PMID 26159488)
- 2-methyl-2H-pyrazole-3-carboxylic acid (2-methyl-4-o-tolylazophenyl)amide inhibits the reaction [the compound results in decreased expression of CDH1 mRNA] (PMID 29704546)
- Lithium Chloride inhibits the reaction [the compound results in decreased expression of CDH1 protein] (PMID 22134133)
- [Estradiol co-treated with the compound] results in decreased expression of CDH11 mRNA (PMID 19619570)
- alpha-naphthoflavone inhibits the reaction [the compound results in increased phosphorylation of CDK1 protein] (PMID 22266097)
- Mifepristone inhibits the reaction [the compound results in increased phosphorylation of CDK1 protein] (PMID 22266097)
- PGR protein promotes the reaction [the compound results in increased phosphorylation of CDK1 protein] (PMID 22266097)
- the compound inhibits the reaction [Estradiol results in increased activity of CDK2 protein] (PMID 9705214)
- the compound promotes the reaction [Estradiol inhibits the reaction [CDK2 protein binds to CDKN1A protein]] (PMID 9705214)
- 2-(4-morpholinyl)-8-phenyl-4H-1-benzopyran-4-one inhibits the reaction [the compound results in increased expression of CDK4 protein] (PMID 27312872)
- the compound inhibits the reaction [Estradiol results in increased activity of CDK4 protein] (PMID 9705214)
- the compound promotes the reaction [Estradiol inhibits the reaction [CDK4 protein binds to CDKN1A protein]] (PMID 9705214)
- the compound inhibits the reaction [Estradiol results in increased expression of and results in increased activity of CDK7 protein] (PMID 9705214)
- 2-(4-morpholinyl)-8-phenyl-4H-1-benzopyran-4-one inhibits the reaction [the compound results in decreased expression of CDKN1A protein] (PMID 27312872)
- alpha-naphthoflavone inhibits the reaction [the compound results in decreased expression of CDKN1A protein] (PMID 22266097)
- Estradiol promotes the reaction [the compound results in increased expression of CDKN1A protein] (PMID 9705214)
- Mifepristone inhibits the reaction [the compound results in decreased expression of CDKN1A protein] (PMID 22266097)
- PGR protein promotes the reaction [the compound results in decreased expression of CDKN1A protein] (PMID 22266097)
- the compound inhibits the reaction [Estradiol results in decreased expression of CDKN1A protein] (PMID 12473173)
- the compound promotes the reaction [Triiodothyronine results in increased expression of CDKN1A mRNA] (PMID 14761676)
- the compound results in decreased expression of and results in decreased activity of CDKN1A protein (PMID 22266097)
- the compound results in decreased susceptibility to [1-nitropyrene results in increased expression of CDKN1A protein] (PMID 22044530)
- [Triiodothyronine co-treated with the compound] results in increased expression of CDKN1A mRNA (PMID 14761676)
- alpha-naphthoflavone inhibits the reaction [the compound results in decreased expression of CDKN1B protein] (PMID 22266097)
- alpha-naphthoflavone inhibits the reaction [the compound results in increased expression of CDKN1B protein] (PMID 15157999)
- [Estradiol co-treated with the compound] results in increased expression of CDKN1B protein (PMID 9705214)
- Methoxsalen inhibits the reaction [the compound results in increased expression of CDKN1B protein] (PMID 15157999)
- Mifepristone inhibits the reaction [the compound results in decreased expression of CDKN1B protein] (PMID 22266097)
- PGR protein promotes the reaction [the compound results in decreased expression of CDKN1B protein] (PMID 22266097)

Compound: Tetrachlorodibenzodioxin (MeSH D013749)
